Integrin-linked protein kinase (gene ILK, UniProt O55222, HMDBP12750); also called 59 kDa serine/threonine-protein kinase, Beta-integrin-linked kinase, ILK-1, ILK-2, p59ILK

Organism: Mus musculus
Specific function: Receptor-proximal protein kinase regulating integrin-mediated signal transduction. May act as a mediator of inside-out integrin signaling. Focal adhesion protein part of the complex ILK-PINCH. This complex is considered to be one of the convergence points of integrin- and growth factor-signaling pathway. Could be implicated in mediating cell architecture, adhesion to integrin substrates and anchorage-dependent growth in epithelial cells. Regulates cell motility by forming a complex with PARVB. Phosphorylates beta-1 and beta-3 integrin subunit on serine and threonine residues, but also AKT1 and GSK3B.
Domains: Pkinase_Tyr (PF07714), Ank_2 (PF12796)

Associated metabolites
Convergence

Pathways
Axon guidance (map04360); Bacterial invasion of epithelial cells (map05100); Endometrial cancer (map05213); Focal adhesion (map04510); PPAR signaling pathway (map03320)

Gene Ontology
Biological process: negative regulation of protein kinase activity; outflow tract morphogenesis; integrin-mediated signaling pathway; cell aging; positive regulation of myoblast differentiation; cell-matrix adhesion; positive regulation of phosphorylation; cell morphogenesis; cell projection organization; negative regulation of neural precursor cell proliferation; regulation of cell growth; positive regulation of MAP kinase activity; branching involved in ureteric bud morphogenesis; positive regulation of dendrite morphogenesis; substrate adhesion-dependent cell spreading; fibroblast migration; peptidyl-serine phosphorylation; positive regulation of canonical Wnt receptor signaling pathway; regulation of actin cytoskeleton organization; positive regulation of NIK/NF-kappaB signaling; positive regulation of substrate adhesion-dependent cell spreading; positive regulation of cell proliferation; positive regulation of transcription, DNA-dependent; negative regulation of cardiac muscle cell apoptotic process; positive regulation of protein kinase B signaling cascade; negative regulation of smooth muscle cell migration; nerve development; positive regulation of axonogenesis; positive regulation of BMP signaling pathway; myelination in peripheral nervous system; positive regulation of cell-matrix adhesion; positive regulation of MAPK cascade; positive regulation of osteoblast differentiation; positive regulation of signal transduction; Schwann cell development; supramolecular fiber organization; tumor necrosis factor-mediated signaling pathway; protein kinase B signaling cascade; negative regulation of smooth muscle cell proliferation; negative regulation of apoptotic process; myelin assembly; neuron projection morphogenesis; cell cycle arrest; establishment or maintenance of epithelial cell apical/basal polarity; protein phosphorylation; negative regulation of neuron apoptotic process; positive regulation of cell migration; positive regulation of axon extension; positive regulation of protein phosphorylation
Cellular component: costamere; stress fiber; sarcomere; dendritic shaft; cytoplasm; plasma membrane; axon; neuronal cell body; nucleoplasm; terminal button; focal adhesion; cell-cell junction; lamellipodium; protein-containing complex
Molecular function: protein domain specific binding; protein kinase activity; protein kinase binding; SH3 domain binding; protein-containing complex binding; ATP binding; protein serine kinase activity; protein serine/threonine kinase activity; integrin binding; protein threonine kinase activity

References
PMID 15489334, PMID 21183079, PMID 23806337, PMID 9366252, PMID 16737959, PMID 18325335, PMID 18483218